Phosphorylation-Dependent Regulation of WNT/Beta-Catenin Signaling
Phosphorylation-Dependent Regulation of WNT/Beta-Catenin Signaling. Kinjal Shah, et al. Front Oncol. 2022;12:858782. PMC8964056, F4

Non-canonical WNT pathway. Upon interaction of the non-canonical WNT ligand with Fz and ROR1/ROR2, several pathways including DAAM1-RHOA-ROCK, RAC1-JNK, PKC, and CAMKII pathways are activated which results in different cellular processes and transcriptional activation of different sets of genes.

Possible Homo sapiens genes, matched automatically to the figure's text: DAAM1, RHOA, ROR2, ROR1, RAC1
